Organism: Danio rerio
EC: 2.1.1.321
Specific function: Arginine methyltransferase that can both catalyze the formation of omega-N monomethylarginine (MMA) and symmetrical dimethylarginine (sDMA), with a preference for the formation of MMA. Specifically mediates the symmetrical dimethylation of arginine residues in the small nuclear ribonucleoproteins Sm D1 (SNRPD1) and Sm D3 (SNRPD3); such methylation being required for the assembly and biogenesis of snRNP core particles. Specifically mediates the symmetric dimethylation of histone H4 'Arg-3' to form H4R3me2s. Plays a role in gene imprinting by being recruited by CTCFL at the H19 imprinted control region (ICR) and methylating histone H4 to form H4R3me2s, possibly leading to recruit DNA methyltransferases at these sites. May also play a role in embryonic stem cell (ESC) pluripotency. Also able to mediate the arginine methylation of histone H2A and myelin basic protein (MBP) in vitro; the relevance of such results is however unclear in vivo.

Reactions
S-Adenosylmethionine + arginine-[histone] = S-Adenosylhomocysteine + N(omega)-methyl-arginine-[histone] (experimental data)
S-Adenosylmethionine + [myelin basic protein]-arginine = S-Adenosylhomocysteine + [myelin basic protein]-N(omega)-methyl-arginine (experimental data)

Associated metabolites
Dimethylarginine

Gene Ontology
Biological process: peptidyl-arginine methylation; epiboly involved in gastrulation with mouth forming second; histone arginine methylation; DNA methylation involved in gamete generation; regulation of gene expression by genetic imprinting; cytoskeleton organization; spliceosomal snRNP assembly; cell differentiation
Cellular component: cytosol; nucleus
Molecular function: histone methyltransferase activity (H4-R3 specific); S-adenosylmethionine-dependent methyltransferase activity; protein-arginine omega-N monomethyltransferase activity; protein-arginine omega-N symmetric methyltransferase activity

References
PMID 23594743

Protein: Protein arginine N-methyltransferase 7 (gene PRMT7, UniProt A2AV36, HMDBP13354); also called Histone-arginine N-methyltransferase PRMT7, [Myelin basic protein]-arginine N-methyltransferase PRMT7